Equation: (2E,6E,10E)-geranylgeranyl diphosphate = rhizathalene A + diphosphate
Participants:
- (2E,6E,10E)-geranylgeranyl diphosphate [2-trans,6-trans,10-trans-geranylgeranyl diphosphate(3−)]: CHEBI:58756; formula C20H33O7P2, charge -3; SMILES CC(C)=CCC/C(C)=C/CC/C(C)=C/CC/C(C)=C/COP(=O)([O-])OP(=O)([O-])[O-]
- rhizathalene A: CHEBI:138656; formula C20H32, charge 0; SMILES C=C(C)[C@H]1CC[C@]2(C)CC[C@@H](C)[C@]3(CC=C(C)CC3)[C@@H]12
- diphosphate [diphosphate(3−)]: CHEBI:33019; formula HO7P2, charge -3; SMILES O=P([O-])([O-])OP(=O)([O-])O
Reaction SMILES (left to right): CC(C)=CCC/C(C)=C/CC/C(C)=C/CC/C(C)=C/COP(=O)([O-])OP(=O)([O-])[O-]>>[H][C@]12[C@@H](C(=C)C)CC[C@]1(C)CC[C@@H](C)[C@]21CC=C(C)CC1.O=P([O-])([O-])OP(=O)([O-])O
Status: approved, chemically balanced.

Enzymes curated in Swiss-Prot (1 proteins, 1 organisms):
- Arabidopsis thaliana (Mouse-ear cress): TPS08 (O65435; experimental; PMID:23512856)

Literature: PMID:23512856

Enzyme classification: EC 4.2.3.195, rhizathalene A synthase
Cross-references: MetaCyc RXN-19235; KEGG R11920
Rhea entry RHEA:55216.
